EIF3L
Organism: Homo sapiens
Identifier: Q9Y262
Protein name: Eukaryotic translation initiation factor 3 subunit L

Regulation collected from pathway and interaction resources:
1. Signalling regulators without a cited paper, each activates EIF3L: MLST8, MTOR, RPTOR [Wang]
2. Signalling regulators without a cited paper, each acts on EIF3L: TRIM24 [PhosphoPoint]
3. AR (Androgen receptor) regulates transcription of EIF3L [HTRIdb; PMID 20610535]
4. Binding partners, no direction known: DNM2 [HPRD, SPIKE; PMID 16169070]; EIF3A [HINT, IntAct, SPIKE, Wang; PMID 17353931, 23623729, 33961781, 17145710]; EIF3B [HINT, IntAct, Wang; PMID 18599441, 33961781, 35271311]; EIF3C [HINT, Wang; PMID 23623729, 33961781]; EIF3D [HINT, HPRD, Wang; PMID 23623729, 33961781, 35271311, 11590142]; EIF3E [DIP, HINT, HPRD, IntAct, SPIKE, Wang; PMID 18599441, 23623729, 25171412, 29401259, 32680882, 32883864, 33289941, 33961781, 35489072, 37802027, 38287194, 38641729, 11590142, 16189514]; EIF3F [HINT, Wang; PMID 23623729, 32680882, 32883864, 33289941, 33961781, 35489072, 37802027, 38287194, 38641729]; EIF3G [HINT, Wang; PMID 33961781, 35271311]; EIF3H [HINT, Wang; PMID 19615732, 23623729, 32680882, 32883864, 33289941, 33961781, 35489072, 37802027, 38641729]; EIF3I [HINT, Wang; PMID 33961781, 35271311]; EIF3K [DIP, HINT, HPRD, HuRI, IntAct, SPIKE, Wang; PMID 18599441, 19748344, 23623729, 25171412, 29401259, 32680882, 32883864, 33289941, 33961781, 35271311, 35489072, 37802027, 38287194, 38641729, 16189514, 21516116, 25416956, 32296183]; EIF3M [HINT, Wang; PMID 23623729, 33961781, 35271311]; SMAD2 [HPRD, SPIKE; PMID 15231748]; XRN2 [HPRD, SPIKE; PMID 15231747, 16189514]

Intercellular roles and location: intracellular, transmembrane